Mechanism by which BB68 affects the longevity of C
The Transcription Factor DAF-16 is Essential for Increased Longevity in C. elegans Exposed to Bifidobacterium longum BB68. Liang Zhao, et al. Sci Rep. 2017;7:7408. PMC5547167, F4

Mechanism by which BB68 affects the longevity of C. elegans. BB68 increased the longevity of nematodes by activating the TIR-1 – JNK-1 – DAF-16 signaling pathway, and the cell wall component of BB68 contributed to longevity. The solid arrow indicates activation observed in this study. A dashed line with an ‘×’ indicates that no effect was observed in this study. A dashed line indicates that the test was not performed in this study. A “P” indicates a phosphorylation site. *Indicates direct or indirect phosphorylation.

Candidate Caenorhabditis elegans genes, from OCR of the figure and alias matching: tir-1, daf-2, pmk-1, daf-16
